MNXR122635: RXN-9084.c

Reaction: diphosphate (MNXM11) + Indole-3-acetyl-L-phenylalanine (MNXM727201) + AMP (MNXM728294) = (indol-3-yl)acetate (MNXM383) + ATP (MNXM3) + L-phenylalanine (MNXM741664)
Mass and charge balanced.
Compounds:
- diphosphate (MNXM11; chebi:33019), HO7P2, charge -3, SMILES [H]OP(=O)([O-])OP(=O)([O-])[O-]
- Indole-3-acetyl-L-phenylalanine (MNXM727201; chebi:177048), C19H18N2O3, charge 0, SMILES O=C(CC1=CNC2=C1C=CC=C2)N[C@@H](CC1=CC=CC=C1)C(=O)O
- AMP (MNXM728294; chebi:456215), C10H12N5O7P, charge -2, SMILES NC1=NC=NC2=C1N=CN2[C@@H]1O[C@H](COP(=O)([O-])[O-])[C@@H](O)[C@H]1O
- (indol-3-yl)acetate (MNXM383; chebi:30854), C10H8NO2, charge -1, SMILES O=C([O-])CC1=CNC2=C1C=CC=C2
- ATP (MNXM3; chebi:30616), C10H12N5O13P3, charge -4, SMILES NC1=NC=NC2=C1N=CN2[C@@H]1O[C@H](COP(=O)([O-])OP(=O)([O-])OP(=O)([O-])[O-])[C@@H](O)[C@H]1O
- L-phenylalanine (MNXM741664; chebi:58095), C9H11NO2, charge 0, SMILES [NH3+][C@@H](CC1=CC=CC=C1)C(=O)[O-]
EC numbers: 6.3; 6.3.-.-

The same reaction in each source database:
- MetaCyc RXN-9084: (indol-3-yl)acetate + L-phenylalanine + ATP => H+ + (indol-3-yl)acetyl-L-phenylalanine + AMP + diphosphate
- ModelSEED rxn25362 (RXN-9084.c): ATP + L-Phenylalanine + Indoleacetate = PPi + AMP + 2 H+ + IAA-Phe
